Organism: Rattus norvegicus
Source: CORUM
Cell line: rat brain; transfected CHO cells
Purification: pull down
Reference: PMID 9694653

Subunits (7):
- Synj1 (synaptojanin 1): Synaptojanin-1
- Bin1 (bridging integrator 1): Myc box-dependent-interacting protein 1
- Dnm1 (dynamin 1): Dynamin-1
- Ap2b1 (adaptor related protein complex 2 subunit beta 1): AP-2 complex subunit beta
- Ap2a1 (adaptor related protein complex 2 subunit alpha 1): AP-2 complex subunit alpha
- Amph (amphiphysin): Amphiphysin
- Cltc (clathrin heavy chain): Clathrin heavy chain 1

Complex: Endocytic coat complex (7 subunits)
Clathrin-mediated endocytosis involves cycles of assembly and disassembly of clathrin coat components and their accessory proteins. Dephosphorylation ofrat brain extract was shown to promote the assembly of dynamin 1, synaptojanin1, and amphiphysin into complexes that also included clathrin and AP-2.
Functions: endocytosis
